# References for The Cation Diffusion Facilitator (CDF) Family (TC 2.A.4)

Anton, A., A. Weltrowski, C.J. Haney, S. Franke, G. Grass, C. Rensing, and D.H. Nies. (2004). Characteristics of zinc transport by two bacterial cation diffusion facilitators from Ralstonia metallidurans CH34 and Escherichia coli. J. Bacteriol. 186: 7499-7507.
Balesaria, S. and C. Hogstrand. (2006). Identification, cloning and characterization of a plasma membrane zinc efflux transporter, TrZnT-1, from fugu pufferfish (Takifugu rubripes). Biochem. J. 394: 485-493.
Barber-Zucker, S., J. Hall, A. Froes, S. Kolusheva, F. MacMillan, and R. Zarivach. (2020). The cation diffusion facilitator protein MamM''s cytoplasmic domain exhibits metal-type dependent binding modes and discriminates against Mn. J. Biol. Chem. 295: 16614-16629.
Barber-Zucker, S., J. Hall, A. Froes, S. Kolusheva, F. MacMillan, and R. Zarivach. (2020). The cation diffusion facilitator protein MamM''s cytoplasmic domain exhibits metal-type dependent binding modes and discriminates against Mn. J. Biol. Chem. [Epub: Ahead of Print]
Barber-Zucker, S., R. Uebe, G. Davidov, Y. Navon, D. Sherf, J.H. Chill, I. Kass, R. Bitton, D. Schüler, and R. Zarivach. (2016). Disease-Homologous Mutation in the Cation Diffusion Facilitator Protein MamM Causes Single-Domain Structural Loss and Signifies Its Importance. Sci Rep 6: 31933.
Ben Yosef, T.E., R. Zarivach, and A. Moran. (2023). Characterizing Mammalian Zinc Transporters Using an In Vitro Zinc Transport Assay. J Vis Exp.
Bin, B.H., J. Seo, and S.T. Kim. (2018). Function, Structure, and Transport Aspects of ZIP and ZnT Zinc Transporters in Immune Cells. J Immunol Res 2018: 9365747.
Bui, H.B., S. Watanabe, N. Nomura, K. Liu, T. Uemura, M. Inoue, A. Tsutsumi, H. Fujita, K. Kinoshita, Y. Kato, S. Iwata, M. Kikkawa, and K. Inaba. (2023). Cryo-EM structures of human zinc transporter ZnT7 reveal the mechanism of Zn uptake into the Golgi apparatus. Nat Commun 14: 4770.
Burré, J., H. Zimmermann, and W. Volknandt. (2007). Identification and characterization of SV31, a novel synaptic vesicle membrane protein and potential transporter. J Neurochem 103: 276-287.
Catapano, M.C., D.S. Parsons, R. Kotuniak, P. Mladěnka, W. Bal, and W. Maret. (2021). Probing the Structure and Function of the Cytosolic Domain of the Human Zinc Transporter ZnT8 with Nickel(II) Ions. Int J Mol Sci 22:.
Chao, Y. and D. Fu. (2004a). Kinetic study of the antiport mechanism of an Escherichia coli zinc transporter, ZitB. J. Biol. Chem. 279: 12043-12050.
Chao, Y. and D. Fu. (2004b). Thermodynamic studies of the mechanism of metal binding to the Escherichia coli zinc transporter YiiP. J. Biol. Chem. 279: 17173-17180.
Chen, X., J. Li, L. Wang, G. Ma, and W. Zhang. (2016). A mutagenic study identifying critical residues for the structure and function of rice manganese transporter OsMTP8.1. Sci Rep 6: 32073.
Cherezov, V., N. Höfer, D.M. Szebenyi, O. Kolaj, J.G. Wall, R. Gillilan, V. Srinivasan, C.P. Jaroniec, and M. Caffrey. (2008). Insights into the mode of action of a putative zinc transporter CzrB in Thermus thermophilus. Structure 16: 1378-1388.
Chu, H.H., S. Car, A.L. Socha, M.N. Hindt, T. Punshon, and M.L. Guerinot. (2017). The Arabidopsis MTP8 transporter determines the localization of manganese and iron in seeds. Sci Rep 7: 11024.
Clemens, S., T. Bloss, C. Vess, D. Neumann, D.H. Nies, and U. zur Nieden. (2002). A transporter in the endoplasmic reticulum of Schizosaccharomyces pombe cells mediates zinc storage and differentially affects transition metal tolerance. J. Biol. Chem. 277: 18215-18221.
Cotrim, C.A., R.J. Jarrott, A.E. Whitten, H.G. Choudhury, D. Drew, and J.L. Martin. (2021). Heterologous Expression and Biochemical Characterization of the Human Zinc Transporter 1 (ZnT1) and Its Soluble C-Terminal Domain. Front Chem 9: 667803.
Coudray, N., S. Valvo, M. Hu, R. Lasala, C. Kim, M. Vink, M. Zhou, D. Provasi, M. Filizola, J. Tao, J. Fang, P.A. Penczek, I. Ubarretxena-Belandia, and D.L. Stokes. (2013). Inward-facing conformation of the zinc transporter YiiP revealed by cryoelectron microscopy. Proc. Natl. Acad. Sci. USA 110: 2140-2145.
Cousins, R.J., J.P. Liuzzi, and L.A. Lichten. (2006). Mammalian zinc transport, trafficking, and signals. J. Biol. Chem. 281: 24085-24089.
Cragg, R.A., G.R. Christie, S.R. Phillips, R.M. Russi, S. Kury, J.C. Mathers, P.M. Taylor, and D. Ford. (2002). A novel zinc-regulated human zinc transporter, hZTL1, is localized to the enterocyte apical membrane. J. Biol. Chem. 277: 22789-22797.
Cuajungco MP., Basilio LC., Silva J., Hart T., Tringali J., Chen CC., Biel M. and Grimm C. (2014). Cellular zinc levels are modulated by TRPML1-TMEM163 interaction. Traffic. 15(11):1247-65.
Cuajungco, M.P. and K. Kiselyov. (2017). The mucolipin-1 (TRPML1) ion channel, transmembrane-163 (TMEM163) protein, and lysosomal zinc handling. Front Biosci (Landmark Ed) 22: 1330-1343.
Daniels, M.J., M. Jagielnicki, and M. Yeager. (2020). Structure/Function Analysis of human ZnT8 (SLC30A8): A Diabetes Risk Factor and Zinc Transporter. Curr Res Struct Biol 2: 144-155.
Dechen, K., C.D. Richards, J.C. Lye, J.E. Hwang, and R. Burke. (2015). Compartmentalized zinc deficiency and toxicities caused by ZnT and Zip gene over expression result in specific phenotypes in Drosophila. Int J Biochem. Cell Biol. 60: 23-33.
Desbrosses-Fonrouge, A.G., K. Voigt, A. Schröder, S. Arrivault, S. Thomine, and U. Krämer. (2005). Arabidopsis thaliana MTP1 is a Zn transporter in the vacuolar membrane which mediates Zn detoxification and drives leaf Zn accumulation. FEBS Lett. 579: 4165-4174.
Ellis, C.D., C.W. Macdiarmid, and D.J. Eide. (2005). Heteromeric protein complexes mediate zinc transport into the secretory pathway of eukaryotic cells. J. Biol. Chem. 280: 28811-28818.
Escobar, A., D.J. Styrpejko, S. Ali, and M.P. Cuajungco. (2022). Transmembrane 163 (TMEM163) protein interacts with specific mammalian SLC30 zinc efflux transporter family members. Biochem Biophys Rep 32: 101362.
Fang, S., P.T. Clayton, D. Garg, S. Yoganathan, M.S. Zaki, E.A. Helgadottir, V.K. Palmadottir, M. Landry, S.M. Gospe, Jr, K. Mankad, V. Bonifati, S. Sharma, and K. Tuschl. (2025). Consensus of Expert Opinion for the Diagnosis and Management of Hypermanganesaemia With Dystonia 1 and 2. J Inherit Metab Dis 48: e70031.
Ferrada, E. and G. Superti-Furga. (2022). A structure and evolutionary-based classification of solute carriers. iScience 25: 105096.
Fu, X.Z., Y.H. Tong, X. Zhou, L.L. Ling, C.P. Chun, L. Cao, M. Zeng, and L.Z. Peng. (2017). Genome-wide identification of sweet orange (Citrus sinensis) metal tolerance proteins and analysis of their expression patterns under zinc, manganese, copper, and cadmium toxicity. Gene 629: 1-8.
Fujiwara T., Kawachi M., Sato Y., Mori H., Kutsuna N., Hasezawa S. and Maeshima M. (2015). A high molecular mass zinc transporter MTP12 forms a functional heteromeric complex with MTP5 in the Golgi in Arabidopsis thaliana. FEBS J. 282(10):1965-79.
Fukue, K., N. Itsumura, N. Tsuji, K. Nishino, M. Nagao, H. Narita, and T. Kambe. (2018). Evaluation of the roles of the cytosolic N-terminus and His-rich loop of ZNT proteins using ZNT2 and ZNT3 chimeric mutants. Sci Rep 8: 14084.
Fukunaka, A., T. Suzuki, Y. Kurokawa, T. Yamazaki, N. Fujiwara, K. Ishihara, H. Migaki, K. Okumura, S. Masuda, Y. Yamaguchi-Iwai, M. Nagao, and T. Kambe. (2009). Demonstration and characterization of the heterodimerization of ZnT5 and ZnT6 in the early secretory pathway. J. Biol. Chem. 284: 30798-30806.
Grass, G., M. Otto, B. Fricke, C.J. Haney, C. Rensing, D.H. Nies, and D. Munkelt. (2005). FieF (YiiP) from Escherichia coli mediates decreased cellular accumulation of iron and relieves iron stress. Arch. Microbiol. 183: 9-18.
Grover, A. and R. Sharma. (2006). Identification and characterization of a major Zn(II) resistance determinant of Mycobacterium smegmatis. J. Bacteriol. 188: 7026-7032.
Guffanti, A.A., Y. Wei, S.V. Rood, and T.A. Krulwich. (2002). An antiport mechanism for a member of the cation diffusion facilitator family: divalent cations efflux in exchange for K+ and H+. Mol. Microbiol. 45: 145-153.
Guntupalli, V., R. Wan, L. Liu, W. Gu, S. Xie, and P. Gao. (2024). Solute Carrier Family 26 Member 4 (SLC26A4), A Potential Therapeutic Target for Asthma. J Respir Biol Transl Med 1:.
Gupta, S., J. Chai, J. Cheng, R. D'Mello, M.R. Chance, and D. Fu. (2014). Visualizing the kinetic power stroke that drives proton-coupled zinc(II) transport. Nature 512: 101-104.
Haney, C.J., G. Grass, S. Franke, and C. Rensing. (2005). New developments in the understanding of the cation diffusion facilitator family. J. Ind. Microbiol. Biotechnol. 32: 215-226.
Hložková, K., J. Suman, H. Strnad, T. Ruml, V. Paces, and P. Kotrba. (2013). Characterization of pbt genes conferring increased Pb2+ and Cd2+ tolerance upon Achromobacter xylosoxidans A8. Res. Microbiol. 164: 1009-1018.
Höfer, N., O. Kolaj, H. Li, V. Cherezov, R. Gillilan, J.G. Wall, and M. Caffrey. (2007). Crystallization and preliminary X-ray diffraction analysis of a soluble domain of the putative zinc transporter CzrB from Thermus thermophilus. Acta Crystallogr Sect F Struct Biol Cryst Commun 63: 673-677.
Huang L., Gitschier J. (1997). A novel gene involved in zinc transport is deficient in the lethal milk mouse. Nat. Genet. 17: 292-297.
Huffman, D.L., L. Abrami, R. Sasik, J. Corbeil, F.G. van der Goot, and R.V. Aroian. (2004). Mitogen-activated protein kinase pathways defend against bacterial pore-forming toxins. Proc. Natl. Acad. Sci. USA 101: 10995-11000.
Ibuot, A., A.P. Dean, and J.K. Pittman. (2020). Multi-genomic analysis of the cation diffusion facilitator transporters from algae. Metallomics. [Epub: Ahead of Print]
Ishida, H., R. Yo, Z. Zhang, T. Shimizu, and U. Ohto. (2024). Cryo-EM structures of the zinc transporters ZnT3 and ZnT4 provide insights into their transport mechanisms. FEBS Lett. [Epub: Ahead of Print]
Ishihara, K., T. Yamazaki, Y. Ishida, T. Suzuki, K. Oda, M. Nagao, Y. Yamaguchi-Iwai, and T. Kambe. (2006). Zinc transport complexes contribute to the homeostatic maintenance of secretory pathway function in vertebrate cells. J. Biol. Chem. 281: 17743-17750.
Jakubovics, N.S. and R.A. Valentine. (2009). A new direction for manganese homeostasis in bacteria: identification of a novel efflux system in Streptococcus pneumoniae. Mol. Microbiol. 72: 1-4.
Kambe, T. (2012). Molecular architecture and function of ZnT transporters. Curr Top Membr 69: 199-220.
Kambe, T., H. Narita, Y. Yumaguchi-Iwa, J. Hirose, T. Amano, N. Sugiura, R. Sasaki, K. Mori. T. Iwanaga, and M. Nagano. Cloning and characterization of a novel mammalian J. Biol. Chem. 277: 19049-1955.
Kawachi M., Kobae Y., Kogawa S., Mimura T., Kramer U. and Maeshima M. (2012). Amino acid screening based on structural modeling identifies critical residues for the function, ion selectivity and structure of Arabidopsis MTP1. FEBS J. 279(13):2339-56.
Kawachi, M., Y. Kobae, T. Mimura, and M. Maeshima. (2008). Deletion of a histidine-rich loop of AtMTP1, a vacuolar Zn2+/H+ antiporter of Arabidopsis thaliana, stimulates the transport activity. J. Biol. Chem. 283: 8374-8383.
Kolaj-Robin, O., D. Russell, K.A. Hayes, J.T. Pembroke, and T. Soulimane. (2015). Cation Diffusion Facilitator family: Structure and function. FEBS Lett. 589: 1283-1295.
Lee, S.M., G. Grass, C.J. Haney, B. Fan, B.P. Rosen, A. Anton, D.H. Nies, and C. Rensing. (2002). Functional analysis of the Escherichia coli zinc transporter ZitB. FEMS Microbiol. Lett. 215: 273-278.
Levy, M., N. Elkoshi, S. Barber-Zucker, E. Hoch, R. Zarivatch, M. Hershfinkel, and I. Sekler. (2019). Zinc transporter 10 (ZnT10)-dependent extrusion of cellular Mn2+ is driven by an active Ca2+-coupled exchange. J. Biol. Chem. [Epub: Ahead of Print]
Li, L. and J. Kaplan. (2001). The yeast gene MSC2, a member of the cation diffusion facilitator family, affects the cellular distribution of zinc. J. Biol. Chem. 276: 5036-5043.
Li, Q., X. Zhang, P. Zhao, Y. Chen, D. Ni, and M. Wang. (2024). Metal tolerance protein CsMTP4 has dual functions in maintaining zinc homeostasis in tea plant. J Hazard Mater 471: 134308. [Epub: Ahead of Print]
Lin H., Burton D., Li L., Warner DE., Phillips JD., Ward DM. and Kaplan J. (2009). Gain-of-function mutations identify amino acids within transmembrane domains of the yeast vacuolar transporter Zrc1 that determine metal specificity. Biochem J. 422(2):273-83.
Lin, H., A. Kumánovics, J.M. Nelson, D.E. Warner, D.M. Ward, and J. Kaplan. (2008). A single amino acid change in the yeast vacuolar metal transporters ZRC1 and COT1 alters their substrate specificity. J. Biol. Chem. 283: 33865-33873.
Lisher, J.P., K.A. Higgins, M.J. Maroney, and D.P. Giedroc. (2013). Physical characterization of the manganese-sensing pneumococcal surface antigen repressor from Streptococcus pneumoniae. Biochemistry 52: 7689-7701.
Liuzzi, J.P. and R.J. Cousins. (2004). Mammalian zinc transporters. Annu. Rev. Nutr. 24: 151-172.
Lopez, V. and S.L. Kelleher. (2009). Zinc transporter-2 (ZnT2) variants are localized to distinct subcellular compartments and functionally transport zinc. Biochem. J. 422: 43-52.
Lu, M. and D. Fu. (2007). Structure of the zinc transporter YiiP. Science 317: 1746-1748.
Lye, J.C., C.D. Richards, K. Dechen, C.G. Warr, and R. Burke. (2013). In vivo zinc toxicity phenotypes provide a sensitized background that suggests zinc transport activities for most of the Drosophila Zip and ZnT genes. J Biol Inorg Chem 18: 323-332.
MacDiarmid, C.W., M.A. Milanick, and D.J. Eide. (2003). Induction of the ZRC1 metal tolerance gene in zinc-limited yeast confers resistance to zinc shock. J. Biol. Chem. 278: 15065-15072.
Martin, J.E. and D.P. Giedroc. (2016). Functional determinants of metal ion transport and selectivity in paralogous cation diffusion facilitator transporters CzcD and MntE in Streptococcus pneumoniae. J. Bacteriol. [Epub: Ahead of Print]
Matias, M.G., K.M. Gomolplitinant, D.G. Tamang, and M.H. Saier, Jr. (2010). Animal Ca2+ release-activated Ca2+ (CRAC) channels appear to be homologous to and derived from the ubiquitous cation diffusion facilitators. BMC Res Notes 3: 158.
Migocka, M., A. Kosieradzka, A. Papierniak, E. Maciaszczyk-Dziubinska, E. Posyniak, A. Garbiec, and S. Filleur. (2015). Two metal-tolerance proteins, MTP1 and MTP4, are involved in Zn homeostasis and Cd sequestration in cucumber cells. J Exp Bot 66: 1001-1015.
Mihelj, P., I. Abreu, T. Moreyra, M. González-Guerrero, and D. Raimunda. (2023). Functional Characterization of the Co Transporter AitP in Sinorhizobium meliloti: A New Player in Fe Homeostasis. Appl. Environ. Microbiol. e0190122. [Epub: Ahead of Print]
Mitchell, R.K., M. Hu, P.L. Chabosseau, M.C. Cane, G. Meur, E.A. Bellomo, R. Carzaniga, L.M. Collinson, W.H. Li, D.J. Hodson, and G.A. Rutter. (2016). Molecular Genetic Regulation of Slc30a8/ZnT8 Reveals a Positive Association With Glucose Tolerance. Mol Endocrinol 30: 77-91.
Montanini B., D. Blaudez, S. Jeandroz, D. Sanders, M. Chalot. (2007). Phylogenetic and functional analysis of the Cation Diffusion Facilitator (CDF) family: improved signature and prediction of substrate specificity. BMC Genomics. 8: 107.
Moskovskich, A., U. Goldmann, F. Kartnig, S. Lindinger, J. Konecka, G. Fiume, E. Girardi, and G. Superti-Furga. (2019). The transporters SLC35A1 and SLC30A1 play opposite roles in cell survival upon VSV virus infection. Sci Rep 9: 10471.
Munkelt, D., G. Grass, and D.H. Nies. (2004). The chromosomally encoded cation diffusion facilitator proteins DmeF and FieF from Wautersia metallidurans CH34 are transporters of broad metal specificity. J. Bacteriol. 186: 8036-8043.
Nies, D.H. and S. Silver. (1995). Ion efflux systems involved in bacterial metal resistances. J. Industr. Microbiol. 14: 186-199.
Nishito, Y. and T. Kambe. (2019). Zinc transporter 1 (ZNT1) expression on the cell surface is elaborately controlled by cellular zinc levels. J. Biol. Chem. [Epub: Ahead of Print]
Nishito, Y., N. Tsuji, H. Fujishiro, T.A. Takeda, T. Yamazaki, F. Teranishi, F. Okazaki, A. Matsunaga, K. Tuschl, R. Rao, S. Kono, H. Miyajima, H. Narita, S. Himeno, and T. Kambe. (2016). Direct Comparison of Manganese Detoxification/Efflux Proteins and Molecular Characterization of ZnT10 as a Manganese Transporter. J. Biol. Chem. [Epub: Ahead of Print]
Parsons, D.S., C. Hogstrand, and W. Maret. (2018). The C-terminal cytosolic domain of the human zinc transporter ZnT8 and its diabetes risk variant. FEBS J. [Epub: Ahead of Print]
Paulsen, I.T. and M.H. Saier, Jr. (1997). A novel family of ubiquitous heavy metal ion transport proteins. J. Membr. Biol. 156: 99-103.
Peiter E., B. Montanini, A. Gobert, P. Pedas, S. Husted, F.J. Maathuis, D. Blaudez, M. Chalot, D. Sanders. (2007). A secretory pathway-localized cation diffusion facilitator confers plant manganese tolerance. Proc. Natl. Acad. Sci. U.S.A. 104: 8532-8537.
Perez, Y., Z. Shorer, K. Liani-Leibson, P. Chabosseau, R. Kadir, M. Volodarsky, D. Halperin, S. Barber-Zucker, H. Shalev, R. Schreiber, L. Gradstein, E. Gurevich, R. Zarivach, G.A. Rutter, D. Landau, and O.S. Birk. (2017). SLC30A9 mutation affecting intracellular zinc homeostasis causes a novel cerebro-renal syndrome. Brain. [Epub: Ahead of Print]
Podar, D., J. Scherer, Z. Noordally, P. Herzyk, D. Nies, and D. Sanders. (2012). Metal selectivity determinants in a family of transition metal transporters. J. Biol. Chem. 287: 3185-3196.
Rahman, M., S.G. Patching, F. Ismat, P.J. Henderson, R.B. Herbert, S.A. Baldwin, and M.J. McPherson. (2008). Probing metal ion substrate-binding to the E. coli ZitB exporter in native membranes by solid state NMR. Mol. Membr. Biol. 25: 683-690.
Raimunda, D. and G. Elso-Berberián. (2014). Functional characterization of the CDF transporter SMc02724 (SmYiiP) in Sinorhizobium meliloti: Roles in manganese homeostasis and nodulation. Biochim. Biophys. Acta. 1838: 3203-3211.
Rege, J., S. Bandulik, K. Nanba, C. Kosmann, A.R. Blinder, A. Plain, P. Vats, C. Kumar-Sinha, A.M. Lerario, T. Else, Y. Yamazaki, F. Satoh, H. Sasano, T.J. Giordano, T.A. Williams, M. Reincke, A.F. Turcu, A.M. Udager, R. Warth, and W.E. Rainey. (2023). Somatic SLC30A1 mutations altering zinc transporter ZnT1 cause aldosterone-producing adenomas and primary aldosteronism. Nat. Genet. [Epub: Ahead of Print]
Roh, H.C., S. Collier, K. Deshmukh, J. Guthrie, J.D. Robertson, and K. Kornfeld. (2013). ttm-1 encodes CDF transporters that excrete zinc from intestinal cells of C. elegans and act in a parallel negative feedback circuit that promotes homeostasis. PLoS Genet 9: e1003522.
Rosch, J.W., G. Gao, G. Ridout, Y.D. Wang, and E.I. Tuomanen. (2009). Role of the manganese efflux system mntE for signalling and pathogenesis in Streptococcus pneumoniae. Mol. Microbiol. 72: 12-25.
Roschzttardtz, H., G. Conéjéro, C. Curie, and S. Mari. (2009). Identification of the endodermal vacuole as the iron storage compartment in the Arabidopsis embryo. Plant Physiol. 151: 1329-1338.
Sácký, J., T. Leonhardt, and P. Kotrba. (2016). Functional analysis of two genes coding for distinct cation diffusion facilitators of the ectomycorrhizal Zn-accumulating fungus Russula atropurpurea. Biometals 29: 349-363.
Sala, D., A. Giachetti, and A. Rosato. (2019). An atomistic view of the YiiP structural changes upon zinc(II) binding. Biochim. Biophys. Acta. Gen Subj. [Epub: Ahead of Print]
Sala, D., A. Giachetti, and A. Rosato. (2021). Insights into the Dynamics of the Human Zinc Transporter ZnT8 by MD Simulations. J Chem Inf Model. [Epub: Ahead of Print]
Sanchez, V.B., S. Ali, A. Escobar, and M.P. Cuajungco. (2019). Transmembrane 163 (TMEM163) protein effluxes zinc. Arch Biochem Biophys 677: 108166.
Sharma, G. and K.M. Merz. (2022). Mechanism of Zinc Transport through the Zinc Transporter YiiP. J Chem Theory Comput. [Epub: Ahead of Print]
Shirazi, Z., F. Khakdan, F. Rafiei, M.Y. Balalami, and M. Ranjbar. (2023). Genome-wide identification and expression profile analysis of metal tolerance protein gene family in Eucalyptus grandis under metal stresses. BMC Plant Biol 23: 240.
Sindreu, C., R.D. Palmiter, and D.R. Storm. (2011). Zinc transporter ZnT-3 regulates presynaptic Erk1/2 signaling and hippocampus-dependent memory. Proc. Natl. Acad. Sci. USA 108: 3366-3370.
Smalley, M.D., G.K. Marinov, L.E. Bertani, and G. DeSalvo. (2015). Genome Sequence of Magnetospirillum magnetotacticum Strain MS-1. Genome Announc 3:.
Sreedharan, S., O. Stephansson, H.B. Schiöth, and R. Fredriksson. (2011). Long evolutionary conservation and considerable tissue specificity of several atypical solute carrier transporters. Gene 478: 11-18.
Steel, D.B.D., F.R. Danti, M. Abunada, B. Kamien, S. Malhotra, M. Topf, M. Kaliakatsos, J. Valentine, A.H. Nemeth, S. Jayawant, K.M. Reid, K. Mankad, S. Sudhakar, H. Ben-Pazi, K. Barwick, and M.A. Kurian. (2023). Clinical Phenotype in Individuals With Birk-Landau-Perez Syndrome Associated With Biallelic Pathogenic Variants. Neurology 100: e2214-e2223.
Styrpejko, D.J. and M.P. Cuajungco. (2021). Transmembrane 163 (TMEM163) Protein: A New Member of the Zinc Efflux Transporter Family. Biomedicines 9:.
Sui, L., Q. Du, A. Romer, Q. Su, P.L. Chabosseau, Y. Xin, J. Kim, S. Kleiner, G.A. Rutter, and D. Egli. (2023). ZnT8 Loss of Function Mutation Increases Resistance of Human Embryonic Stem Cell-Derived Beta Cells to Apoptosis in Low Zinc Condition. Cells 12:.
Sun, C., B. He, Y. Gao, X. Wang, X. Liu, and L. Sun. (2024). Structural insights into the calcium-coupled zinc export of human ZnT1. Sci Adv 10: eadk5128.
Tanaka, N., M. Kawachi, T. Fujiwara, and M. Maeshima. (2013). Zinc-binding and structural properties of the histidine-rich loop of Arabidopsis thaliana vacuolar membrane zinc transporter MTP1. FEBS Open Bio 3: 218-224.
Uebe, R., K. Junge, V. Henn, G. Poxleitner, E. Katzmann, J.M. Plitzko, R. Zarivach, T. Kasama, G. Wanner, M. Pósfai, L. Böttger, B. Matzanke, and D. Schüler. (2011). The cation diffusion facilitator proteins MamB and MamM of Magnetospirillum gryphiswaldense have distinct and complex functions, and are involved in magnetite biomineralization and magnetosome membrane assembly. Mol. Microbiol. 82: 818-835.
Ullah, R., A. Shehzad, M.A. Shah, M. March, F. Ismat, M. Iqbal, S. Onesti, M. Rahman, and M.J. McPherson. (2020). C-Terminal Domain of the Human Zinc Transporter hZnT8 Is Structurally Indistinguishable from Its Disease Risk Variant (R325W). Int J Mol Sci 21:.
Valentine, R. A., K. A. Jackson, G. R. Christie, J. C. Mathers, P. M. Taylor, and D. Ford. (2007). ZnT5 Variant B Is a Bidirectional Zinc Transporter and Mediates Zinc Uptake in Human Intestinal Caco-2 Cells. J. Biol. Chem. 282: 14389-14393
Wang, F.H., K. Qiao, Y.H. Shen, H. Wang, and T.Y. Chai. (2021). Characterization of the gene family encoding metal tolerance proteins in Triticum urartu: Phylogenetic, transcriptional, and functional analyses. Metallomics 13:.
Wei, Y. and D. Fu. (2006). Binding and transport of metal ions at the dimer interface of the Escherichia coli metal transporter YiiP. J. Biol. Chem. 281: 23492-23502.
Wei, Y., L. Huilin, and F. Dax. (2004). Oligomeric state of the Escherichia coli metal transporter YiiP. J. Biol. Chem. 279: 39251-39259.
Weijers, R.N. (2010). Three-dimensional structure of β-cell-specific zinc transporter, ZnT-8, predicted from the type 2 diabetes-associated gene variant SLC30A8 R325W. Diabetol Metab Syndr 2: 33.
Xiong, A. and R.K. Jayaswal. (1998). Molecular characterization of a chromosomal determinant conferring resistance to zinc and cobalt ions in Staphylococcus aureus. J. Bacteriol. 180: 4024-4029.
Xue, J., T. Xie, W. Zeng, Y. Jiang, and X.C. Bai. (2020). Cryo-EM structures of human ZnT8 in both outward- and inward-facing conformations. Elife 9:.
Yin, S., M. Duan, B. Fang, G. Zhao, X. Leng, and T. Zhang. (2022). Zinc homeostasis and regulation: Zinc transmembrane transport through transporters. Crit Rev Food Sci Nutr 1-11. [Epub: Ahead of Print]
Yuan, Y., T. Liu, X. Huang, Y. Chen, W. Zhang, T. Li, L. Yang, Q. Chen, Y. Wang, A. Wei, and W. Li. (2021). A zinc transporter, transmembrane protein 163 (TMEM163), is critical for the biogenesis of platelet dense granules. Blood. [Epub: Ahead of Print]
Zhang, S., C. Fu, Y. Luo, Q. Xie, T. Xu, Z. Sun, Z. Su, and X. Zhou. (2023). Cryo-EM structure of a eukaryotic zinc transporter at a low pH suggests its Zn-releasing mechanism. J Struct Biol 215: 107926.
Zhou, J.Y., Q.H. Shen, Y.W. Xiong, J.W. Chen, Q. Hui, R. Zhou, Y.F. Luo, B. Cheng, C.P. Tan, and T. Wu. (2025). Zinc-mediated metalloimmunotherapy with dual elimination of tumor and intratumoral bacteria in oral squamous cell carcinoma. Biomaterials 323: 123439.
Zogzas, C.E. and S. Mukhopadhyay. (2018). Putative metal binding site in the transmembrane domain of the manganese transporter SLC30A10 is different from that of related zinc transporters. Metallomics. [Epub: Ahead of Print]
Zogzas, C.E., M. Aschner, and S. Mukhopadhyay. (2016). Structural elements in the transmembrane and cytoplasmic domains of the metal transporter SLC30A10 are required for its manganese efflux activity. J. Biol. Chem. [Epub: Ahead of Print]